Data on one enzyme class from the literature (BRENDA)
Reaction: phenylacetyl-CoA + H2O + 2 quinone = phenylglyoxylyl-CoA + 2 quinol

Reaction and mechanism:
- phenylacetyl-CoA + H2O + 2 quinone = phenylglyoxylyl-CoA + 2 quinol (the enzyme from Thauera aromatica is a membrane-bound molybdenum-iron-sulfur protein, the enzyme is specific for phenylacetyl-CoA as substrate, phenylacetate, acetyl-CoA, benzoyl-CoA, propionyl-CoA, crotonyl-CoA, succinyl-CoA and 3-hydroxybenzoyl-CoA cannot act as substrates, the oxygen atom introduced into the product, phenylglyoxylyl-CoA, is derived from water and not molecular oxygen, duroquinone, menaquinone and 2,6-dichlorophenolindophenol(DCPIP) can act as acceptor, but the likely physiological acceptor is ubiquinone, a second enzyme, EC 3.1.2.25, phenylglyoxylyl-CoA hydrolase, converts the phenylglyoxylyl-CoA formed into phenylglyoxylate); Thauera aromatica [Schneider 1998]

Natural substrates and products:
- anaerobic metabolism of phenylacetate, catalyzes the first step in the conversion of phenylacetyl-CoA to phenylglyoxylate, the second step being carried out by EC 3.1.2.25, cytochrome c probably does not act as physiological electron acceptor; Thauera aromatica [Schneider 1998]
- phenylacetyl-CoA + H2O + ubiquinone -> phenylglyoxylyl-CoA + ubiquinol (ubiquinone is most likely the natural electron acceptor, involved in anaerobic metabolism of phenylalanine, catalyzes the first step in the conversion of phenylacetyl-CoA to phenylglyoxylate, the second step being carried out by EC 3.1.2.25); Thauera aromatica [Rhee 1999]

Substrates and products:
- no substrate: phenylacetate, inactive electron acceptors: NAD+, NADP+, FAD, FMN, triphenyltetrazoliumchloride; Thauera aromatica [Schneider 1998]
- no substrates: phenylacetate, acetyl-CoA, benzoyl-CoA, propionyl-CoA, crotonyl-CoA, succinyl-CoA, 3-hydroxybenzoyl-CoA; Thauera aromatica [Rhee 1999]
- phenylacetyl-CoA + H2O + 2,6-dichlorophenolindophenol -> phenylglyoxylyl-CoA + reduced 2,6-dichlorophenolindophenol (four-electron oxidation, uses dichlorophenolindophenol as artificial electron acceptor, 2 mol dichlorophenolindophenol is reduced per mol phenylacetyl-CoA, catalyzes the anaerobic oxidation of the methylene group in the alpha-position to the CoA-activated carboxyl group, molecular oxygen is not required for the oxidation); Thauera aromatica [Schneider 1998]
- phenylacetyl-CoA + H2O + 2,6-dichlorophenolindophenol -> phenylglyoxylyl-CoA + reduced 2,6-dichlorophenolindophenol (uses 2,6-dichlorophenolindophenol as artificial electron acceptor); Thauera aromatica [Rhee 1999]
- phenylacetyl-CoA + H2O + duroquinone -> phenylglyoxylyl-CoA + duroquinol (at 0.3 mM duroquinone, 150% of the activity with 0.25 mM 2,6-dichlorophenolindophenol); Thauera aromatica [Rhee 1999]
- phenylacetyl-CoA + H2O + menadione -> phenylglyoxylyl-CoA + menadiol (at 0.3 mM menadione, 60% of the activity with 0.25 mM 2,6-dichlorophenolindophenol); Thauera aromatica [Rhee 1999]
- phenylacetyl-CoA + H2O + quinone -> phenylglyoxylyl-CoA + quinol; Thauera aromatica [Rhee 1999, Schneider 1998]
- phenylacetyl-CoA + H2O + quinone -> phenylglyoxylyl-CoA + quinol (four-electron oxidation, catalyzes an alpha-oxidation without utilizing molecular oxygen, ubiquinone is most likely the natural electron acceptor, specific for phenylacetyl-CoA, enzyme preparation catalyzes the reaction phenylacetyl-CoA + 2 H2O + 2 quinone = phenylglyoxylate + 2 quinone H2 + CoASH with phenylglyoxylyl-CoA as free intermediate, which is subsequently hydrolyzed); Thauera aromatica [Rhee 1999]

Cofactors:
- catalyzes an alpha-oxidation without utilizing molecular oxygen; Thauera aromatica [Rhee 1999]
- no requirement of molecular oxygen for phenylacetyl-CoA oxidation; Thauera aromatica [Schneider 1998]
- iron-sulfur centre (molybdenum-iron-sulfur enzyme, contains 30 mol Fe and 25 mol acid-labile sulfur per mol of native enzyme); Thauera aromatica [Rhee 1999]
- molybdenum cofactor (molybdenum-iron-sulfur enzyme, contains 0.66 mol Mo per mol of native enzyme); Thauera aromatica [Rhee 1999]
- molybdopterin (presence of a molybdopterin cofactor, contains 0.66 mol Mo per mol of native enzyme); Thauera aromatica [Rhee 1999]

Activators (+):
- enzyme activity is induced under denitrifying conditions with phenylalanine and phenylacetate; Thauera aromatica [Schneider 1998]

Inhibitors (-):
- low enzyme activity in cells grown with phenylglyoxylate, no activity in cells grown with benzoate and nitrate or after aerobic growth with phenylacetate, not inhibited by sodium salts of azide, thiocyanate, nitrate, nitrite, fluoride, cyanate, bipyridine, hydroxylamine, hydroxyurea, each at 10 mM; Thauera aromatica [Schneider 1998]
- CN- (irreversible inactivation at low concentrations, faster inactivation at more alkaline pH); Thauera aromatica [Schneider 1998]
- CN- (reversible inactivation by a low concentration of cyanide); Thauera aromatica [Rhee 1999]

KM:
- 0.02 mM for phenylacetyl-CoA (pH 7.5, 30°C, 2,6-dichlorophenolindophenol as electron acceptor); Thauera aromatica [Rhee 1999]

kcat:
- 12 s-1 for phenylacetyl-CoA (pH 7.5, 30°C, duroquinone as electron acceptor); Thauera aromatica [Rhee 1999]

Specific activity:
- 0.03 µmol/min/mg (pH 7.5, 30°C); Thauera aromatica [Schneider 1998]
- 0.18 µmol/min/mg (pH 7.5, 30°C, 2,6-dichlorophenolindophenol as electron acceptor); Thauera aromatica [Rhee 1999]

Localisation:
- membrane (bound); Thauera aromatica [Rhee 1999, Schneider 1998]

Subunits:
- hexamer (alpha2beta2gamma2, 2 * 93000 + 2 * 27000 + 2 * 26000, SDS-PAGE); Thauera aromatica [Rhee 1999]

Molecular weight:
- 26000 Da (alpha2beta2gamma2, 2 * 93000 + 2 * 27000 + 2 * 26000, SDS-PAGE); Thauera aromatica [Rhee 1999]
- 27000 Da (alpha2beta2gamma2, 2 * 93000 + 2 * 27000 + 2 * 26000, SDS-PAGE); Thauera aromatica [Rhee 1999]
- 280000 Da (gel filtration); Thauera aromatica [Rhee 1999]
- 93000 Da (alpha2beta2gamma2, 2 * 93000 + 2 * 27000 + 2 * 26000, SDS-PAGE); Thauera aromatica [Rhee 1999]

pH optimum:
- 7 (2,6-dichlorophenolindophenol as electron acceptor); Thauera aromatica [Rhee 1999]
- 7 (50 mM potassium phosphate buffer); Thauera aromatica [Schneider 1998]

pH range:
- 6.5-7.5 (with 50 mM potassium phosphate buffer: 60% of optimum activity at pH 6.5, 87% of optimum activity at pH 7.5, with 50 mM Tris-HCl buffer: 60% of optimum activity at pH 7.5); Thauera aromatica [Schneider 1998]

Temperature optimum:
- 30 °C (assay at); Thauera aromatica [Rhee 1999, Schneider 1998]

Storage:
- -20°C, 20% (w/v) glycerol, 0.1% (w/v) lauryldimethylamine oxide, partially purified enzyme, several weeks, stable; Thauera aromatica [Rhee 1999]

Oxidation stability:
- oxygen-insensitive, 73% of the initial activity is recovered after 3 h incubation in air on ice; Thauera aromatica [Schneider 1998]
- remarkably stable with respect to oxygen; Thauera aromatica [Rhee 1999]

Purification:
- 12fold, partial; Thauera aromatica [Rhee 1999]

Enzyme: EC 1.17.5.1: phenylacetyl-CoA dehydrogenase.
Class: Oxidoreductases > Acting on CH or CH2 groups > With a quinone or similar compound as acceptor
Synonyms: More, oxidase, phenylacetyl coenzyme A (alpha-oxidizing), phenylacetyl-CoA alpha-carbon-oxidizing oxidase, phenylacetyl-CoA-acceptor oxidoreductase, phenylacetyl-CoA:acceptor oxidoreductase
KEGG pathways: Phenylalanine metabolism
MetaCyc pathways: phenylacetate degradation II (anaerobic)
Protein:
- strain DSM 6984; Thauera aromatica [Rhee 1999, Schneider 1998]
Names used:
- catalyzes the first step in the conversion of phenylacetyl-CoA to phenylglyoxylate, the second step being carried out by EC 3.1.2.25; Thauera aromatica [Schneider 1998]
- oxidase, phenylacetyl coenzyme A (alpha-oxidizing); Thauera aromatica [Schneider 1998]
- phenylacetyl-CoA alpha-carbon-oxidizing oxidase; Thauera aromatica [Schneider 1998]
- phenylacetyl-CoA-acceptor oxidoreductase; Thauera aromatica [Schneider 1998]
- phenylacetyl-CoA:acceptor oxidoreductase; Thauera aromatica [Schneider 1998]

References:
[Rhee 1999] Rhee, S.K.; Fuchs, G. Phenylacetyl-CoA:acceptor oxidoreductase, a membrane-bound molybdenum-iron-sulfur enzyme involved in anaerobic metabolism of phenylalanine in the denitrifying bacterium Thauera aromatica (1999), Eur. J. Biochem., 262, 507-515.
[Schneider 1998] Schneider, S.; Fuchs, G. Phenylacetyl-CoA:acceptor oxidoreductase, a new a-oxidizing enzyme that produces phenylglyoxylate. Assay, membrane localization, and differential production in Thauera aromatica (1998), Arch. Microbiol., 169, 509-516.